A human signalling or metabolic network element (an asterisk marks a variant)

[Definition]
E7 -| (CDKN1A,CDKN1B)

[Steps]
(1) E7 (Alphapapillomavirus protein E7) inhibits (CDKN1A,CDKN1B).

[Perturbants]
K21809 (E7)  E7; HPV protein E7

[Genes]
CDKN1A; cyclin dependent kinase inhibitor 1A (GeneID 1026)
CDKN1B; cyclin dependent kinase inhibitor 1B (GeneID 1027)

This network is HPV E7 to p27-cell cycle G1/S.
KEGG network element N00359, Homo sapiens
Type: Pathogen

[Network maps]
Human papillomavirus (HPV) (nt06166)

[Pathways]
Human papillomavirus infection (hsa05165)

[Diseases]
Cervical cancer (H00030)

[References]
Jayshree RS et al. Cell intrinsic & extrinsic factors in cervical carcinogenesis. Indian J Med Res 130:286-95 (2009)
Boshoff C and Weiss R. AIDS-related malignancies. Nat Rev Cancer 2:373-82 (2002) doi:10.1038/nrc797
Lehoux M et al. Molecular mechanisms of human papillomavirus-induced carcinogenesis. Public Health Genomics 12:268-80 (2009) doi:10.1159/000214918
